OGFR (Homo sapiens): relations recorded in Comparative Toxicogenomics Database
Gene-to-gene relations here were derived automatically, often by joining two papers through a shared chemical. They need not mean that one gene acts on the other.

OGFR has its state changed by OGA.
OGFR is affected by 17beta-estradiol [PMID 23019147, 27026707]; 2-methylcholine [PMID 21179406]; 4,4'-sulfonyldiphenol [PMID 34186270]; Bisphenol B [PMID 34186270]; FR900359 [PMID 37730182]; Selenium [PMID 19244175]; Vitamin E [PMID 19244175]; acrolein [PMID 32699268]; all-trans-retinoic acid [PMID 16054129, 33167477]; alpha-pinene [PMID 32699268]; aristolochic acid A [PMID 33212167]; atrazine [PMID 22378314]; bisphenol A [PMID 34186270]; bortezomib [PMID 20977926]; caffeine [PMID 35688186]; cannabidiol [PMID 27918106]; coumarin [PMID 35688186]; cyclosporin A [PMID 27989131]; doxorubicin [PMID 29803840]; enzyme inhibitor [PMID 23301498]; genistein [PMID 23019147]; ivermectin [PMID 32959892]; leflunomide [PMID 28988120]; lipopolysaccharide [PMID 30501627]; methotrexate [PMID 24449571].
OGFR is affected by ozone [PMID 32699268, 35430440]; silicon dioxide [PMID 25351596]; sodium arsenite [PMID 21925251]; sunitinib [PMID 31533062]; testosterone enanthate [PMID 17440010]; urethane [PMID 28818685]; valproic acid [PMID 29154799]; volatile organic compound [PMID 32699268].